Pathway figure: Schematic of the hypothesis that CaMKII-induced CaV1.2 channel phosphorylation at the Thr1604 site induces pathological myocardial hypertrophy development in rats
Paper: The CaMKII phosphorylation site Thr1604 in the CaV1.2 channel is involved in pathological myocardial hypertrophy in rats. Jingyuan Li, et al. Channels (Austin). 2020;14(1):151-162. PMC7188351, F6

Caption: A schematic of the hypothesis that CaMKII-induced CaV1.2 channel phosphorylation at the Thr1604 site induces pathological myocardial hypertrophy development in rats. Briefly, a signaling cascade after ISO-dependent stimulation of cardiomyocyte β-ARs involves the activation of Gs proteins, which in turn stimulate cyclic adenosine monophosphate (cAMP). Exchange protein directly activated by cAMP (Epac) activates CaMKII-mediated phosphorylation of CaV1.2 at the C-terminal Thr1604 site, opening the CaV1.2 channel and increasing intracellular calcium levels. The latter further promotes CaMKII autophosphorylation. This positive feedback mechanism enhances the CaMKII/HDAC/ANP hypertrophic signaling pathway. Moreover, elevated intracellular calcium may also act on the β-AR/PKA hypertrophic signaling pathway, as reported by the group of William A. Catterall [,,], eventually leading to irreversible cardiac hypertrophy and heart failure. β-AR: β-adrenergic receptor; cAMP: cyclic adenosine monophosphate; Epac: exchange protein directly activated by cAMP; CaMKII: Ca2+/calmodulin-dependent protein kinase II; HDAC: histone deacetylase; PKA: protein kinase A; CaN: calcineurin; NFAT: nuclear factor of activated T cells; ANP: atrial natriuretic peptide; BNP: B-type natriuretic peptide; and β-MHC: β-myosin heavy chain.
